yjeH
Escherichia coli K-12 MG1655, RegulonDB 14.5

Location: 4369156-4370412, reverse strand
Promoter sequences: the transcription start is the capital letter

Genes in order:
1. yjeH (b4141): L-methionine/branched chain amino acid exporter

Transcription units:
- yjeH; repressed by Nac. Weak evidence.
